# fMet-Leu-Phe receptor (gene FPR1, UniProt P21462, HMDBP02151, locus 19q13.4); also called FPR, N-formyl peptide receptor, N-formylpeptide chemoattractant receptor, fMLP receptor

Organism: Homo sapiens
Location: Cell membrane; Multi-pass membrane protein
General function: Involved in G-protein coupled receptor protein signaling pathway
Specific function: High affinity receptor for N-formyl-methionyl peptides, which are powerful neutrophils chemotactic factors. Binding of FMLP to the receptor causes activation of neutrophils. This response is mediated via a G-protein that activates a phosphatidylinositol-calcium second messenger system
Domains: 7tm_1 (PF00001)

## Associated metabolites
Calcium; Nedocromil (PMID 1326878, 1329582, 8384226)

## Gene Ontology
Component: cell part; integral to membrane; intrinsic to membrane; membrane part
Function: n-formyl peptide receptor activity; peptide receptor activity; peptide receptor activity, g-protein coupled; receptor activity; signal transducer activity; molecular transducer activity
Process: g-protein coupled receptor protein signaling pathway; cell surface receptor linked signaling pathway; signaling pathway; signaling

## References
PMID 15489334, PMID 15057824, PMID 2161213, PMID 2176894, PMID 1712023, PMID 1612600, PMID 8224916, PMID 1445895, PMID 10514456